Receptor: Scara5
Organism: Mus musculus
Protein name: Scavenger receptor class A member 5

Ligands in cell-cell communication lists:
1. Vwf (von Willebrand factor): listed by ConnectomeDB2025, LIANA mouse consensus; inferred from the human pair; PMID 31126000
2. Ftl1 (Ferritin light chain 1): listed by ConnectomeDB2025; inferred from the human pair; PMID 32907880
3. Hmgb1 (High mobility group protein B1): listed by ConnectomeDB2025; inferred from the human pair; PMID 27647835